Pathway: Acute Myeloid Leukemia (part 2 of 3)
Organism: Homo sapiens
SIGNOR pathway: SIGNOR-AMLView

Causal relations, from stimulus to outcome:
1. RUNX1 increases the expression of KIT by transcriptional regulation (indirect).
  Evidence (PMID 30500954; Homo sapiens): Notably, upregulation of c-KIT expression by FUBP1 and RUNX1 promotes cell proliferation and renders cells more resistant to the c-KIT inhibitor imatinib mesylate, a common therapeutic drug.
2. RUNX1 up-regulates Differentiation (phenotype) (indirect).
  Evidence (PMID 19334039; Homo sapiens): AML1/RUNX1 mutants play a central role in the pathogenesis of MDS/AML. Both AML1 mutants are initiating factors for MDS-genesis by inhibiting differentiation of hematopoietic stem cells, and Ni-type mutant requires acquisition of proliferation ability.
3. RUNX1 increases the expression of SPI1 by transcriptional regulation (indirect).
  Evidence (PMID 23817177; Mus musculus): RUNX1 wild-type protein first binds to the PU.1 URE region and recruits the MLL complex to open up part of the compact chromatin structure. The partially relaxed chromatin allows the binding of another RUNX1 at the PU.1 promoter region to further distort compact DNA structure. The relaxed form of chromatin facilitates the accumulation of transcription factors and cofactors to initiate transcriptional activity.
4. RUNX1 represses the expression of MYC by transcriptional regulation.
  Evidence (PMID 29958106; Homo sapiens): RUNX1 represses MYC expression through direct binding at three downstream enhancer elements
5. RUNX1 increases the expression of MECOM by transcriptional regulation (indirect).
  Evidence (PMID 22689058; Homo sapiens): Our results suggest that RUNX1 and EVI1 could be regulating each other. RUNX1 would activate EVI1 transcription, and when highly expressed, EVI1 could bind to RUNX1 at protein level, inhibiting its activity as a transcription factor, acting in a negative feedback.
6. RUNX1 down-regulates the activity of IKK-complex (complex) by binding.
  Evidence (PMID 22021368; Homo sapiens): We found that AML1 inhibits NF-κB signaling through interaction with IκB kinase complex in the cytoplasm. Remarkably, AML1 mutants found in myeloid tumors lack the ability to inhibit NF-κB signaling, and human cases with AML1-related leukemia exhibits distinctly activated NF-κB signaling
7. RUNX1 increases the expression of BCR-ABL (fusion protein) by transcriptional regulation.
  Evidence (PMID 34902205; Homo sapiens, chronic myeloid leukemia cell line): RUNX1 transactivates BCR-ABL1 expression in Philadelphia chromosome positive acute lymphoblastic leukemia.
8. KMT2A (Histone-lysine N-methyltransferase 2A) increases the expression of SPI1 by methylation.
  Evidence (PMID 22012064; Mus musculus, 416B cell): Furthermore, we show that both MLL and AML1/CBFβ are required for maintaining the H3K4-me3 mark at the PU.1 upstream regulatory element (URE) and promoter region, and for full PU.1 gene expression.
9. KMT2A stabilizes RUNX1 by binding.
  Evidence (PMID 23817177; Homo sapiens): RUNX1 wild-type protein first binds to the PU.1 URE region and recruits the MLL complex to open up part of the compact chromatin structure. The partially relaxed chromatin allows the binding of another RUNX1 at the PU.1 promoter region to further distort compact DNA structure. The relaxed form of chromatin facilitates the accumulation of transcription factors and cofactors to initiate transcriptional activity.
  Evidence (PMID 22012064; Homo sapiens, HEK-293T cell): Similar to CBFβ, we show that MLL binds to AML1 abrogating its proteasome-dependent degradation.Furthermore, we demonstrate that MLL binds to a region of AML1 (that is conserved in AML2 and AML3) and increases AML1 (AML2 and AML3) protein levels
10. CDKN2A (Tumor suppressor ARF) stabilizes TP53 (indirect).
  Evidence (PMID 12091906; Homo sapiens): P14/p19 ARF functions by antagonizing MDM2 and thereby stabilizing p53 (refs. 17,18). Thus, loss of p14/p19ARF impairs p53-mediated growth arrest and/or apoptosis in response to activated oncogenes
11. CDKN2A down-regulates the activity of MDM2 by relocalization.
  Evidence (PMID 23416275; Homo sapiens): We propose that p14(arf) increases the binding of p53-mdm2 complexes to chromatin, thereby limiting the access of protein deacetylases to p53.
12. CDKN2A destabilizes NPM1 by binding.
  Evidence (PMID 14636574; Homo sapiens): The Arf-NPM interaction seems to be critical in regulating the stability of both proteins. Arf, in fact, induces polyubiquitination and degradation of NPM and inhibits its effects on ribogenesis (18). NPM, instead, protects Arf from degradation and, surprisingly, antagonizes its ability to inhibit cell division
13. NfKb-p65/p50 (complex: NFKB1, RELA) increases the expression of TP53 (indirect).
  Evidence (PMID 15044535; Homo sapiens): These results indicate that nf-kb actions occur upstream of p53 to regulate both p53 levels and activity.
14. NfKb-p65/p50 (complex) up-regulates Proliferation (phenotype) (indirect).
  Evidence (PMID 22021368; Homo sapiens): In normal hematopoiesis, AML1 suppresses NF-κB signaling and thus may contribute to inhibition of excessive proliferation of hematopoietic cells.
  Evidence (PMID 11359934; Homo sapiens): The nuclear factor-kappaB (NF-kappaB) family of transcription factors has been shown to regulate proliferation in several cell types.
15. NfKb-p65/p50 (complex) up-regulates SP1 by binding.
  Evidence (PMID 10671503; Homo sapiens): Rela (p65) nf-kappab subunit interacts with the zinc finger dna-binding domain of sp1.
16. NfKb-p65/p50 (complex) increases the expression of MDM2 by transcriptional regulation (indirect).
  Evidence (PMID 20921405; Homo sapiens): Nf-kb activation following t-cell receptor engagement induces the expression of mdm2 through interaction with nf-kb sites in its p1 promoter
17. NfKb-p65/p50 (complex) down-regulates Apoptosis (phenotype) (indirect).
  Evidence (PMID 22021368; Homo sapiens): Once genetic mutation of AML1 occurs in hematopoietic cells, aberrant activation of NF-κB signaling exerts antiapoptotic and proliferation-promoting effects via activation of BCL-XL or JUNB.
18. Core Binding Factor complex (complex: RUNX1, CBFB) up-regulates Differentiation (phenotype) (indirect).
  Evidence (PMID 19813271; Mus musculus): The core binding factor (CBF), consisting of a Runx protein and the CBFβ protein, is a transcription factor complex that is essential for emergence of the hematopoietic stem cell (HSC) from an endothelial cell stage. The hematopoietic defects observed in either Runx1 or CBFβ knockout mice underscore the necessity of this complex for definitive hematopoiesis.
19. Core Binding Factor complex (complex) increases the expression of SPI1 by methylation.
  Evidence (PMID 22012064; Mus musculus, 416B cell): Furthermore, we show that both MLL and AML1/CBFβ are required for maintaining the H3K4-me3 mark at the PU.1 upstream regulatory element (URE) and promoter region, and for full PU.1 gene expression.
20. MLL-AF4 (fusion protein) represses the expression of RUNX1 by transcriptional regulation (indirect).
  Evidence (PMID 24449215; Homo sapiens): However, the functional consequence of MLL fusions on RUNX1/CBFβ activity has not been fully understood. In this report, we show that MLL fusion proteins and the N-terminal MLL portion of MLL fusions downregulate RUNX1 and CBFβ protein expression via the MLL CXXC domain and flanking regions.
  Evidence (PMID 24449215; Homo sapiens): However, the functional consequence of MLL fusions on RUNX1/CBFβ activity has not been fully understood. In this report, we show that MLL fusion proteins and the N-terminal MLL portion of MLL fusions downregulate RUNX1 and CBFβ protein expression via the MLL CXXC domain and flanking regions. We found that MLL-BP and the 3 MLL fusion proteins all decreased RUNX1 levels, and MLL-eleven nineteen leukemia (ENL) caused a greater decrease in RUNX1 compared with MLL-AF9 and MLL-AF4 fusion proteins.
21. MLL-AF4 (fusion protein) represses the expression of Core Binding Factor complex (complex) by transcriptional regulation (indirect).
  Evidence (PMID 24449215; Homo sapiens): However, the functional consequence of MLL fusions on RUNX1/CBFβ activity has not been fully understood. In this report, we show that MLL fusion proteins and the N-terminal MLL portion of MLL fusions downregulate RUNX1 and CBFβ protein expression via the MLL CXXC domain and flanking regions.
22. MLL-AF4 (fusion protein) up-regulates Proliferation (phenotype) (indirect).
  Evidence (PMID 21389315; Homo sapiens): Consequently, cell cycle and apoptosis analyses suggest that MLL-AF4 conveys a selective proliferation coupled to a survival advantage, which correlates with changes in the expression of genes involved in apoptosis, sensing DNA damage and DNA repair.
23. MLL-AF4 (fusion protein) down-regulates Apoptosis (phenotype) (indirect).
  Evidence (PMID 21389315; Homo sapiens, hematopoietic stem cell): Consequently, cell cycle and apoptosis analyses suggest that MLL-AF4 conveys a selective proliferation coupled to a survival advantage, which correlates with changes in the expression of genes involved in apoptosis, sensing DNA damage and DNA repair.
24. MLL-AF4 (fusion protein) up-regulates the activity of AEP complex (complex) by binding.
  Evidence (PMID 19956800; Homo sapiens, B-lymphoblast cell line): Although the complex was initially termed ENL associated proteins (EAP), we now propose to redefine EAP as ''elongation assisting proteins'' to better reflect the function of this protein complex. In this report, we present evidence that the most frequently occurring MLL fusion proteins exploit molecular control mechanisms of transcriptional elongation to transform hematopoietic cells. MLL fusions become incorporated into an ''elongation assisting protein'' complex, recruit it to their respective target genes, and enforce ectopic transcription.
25. MLL-AF9 (fusion protein) represses the expression of Core Binding Factor complex (complex) by transcriptional regulation (indirect).
  Evidence (PMID 24449215; Homo sapiens): However, the functional consequence of MLL fusions on RUNX1/CBFβ activity has not been fully understood. In this report, we show that MLL fusion proteins and the N-terminal MLL portion of MLL fusions downregulate RUNX1 and CBFβ protein expression via the MLL CXXC domain and flanking regions.
26. MLL-AF9 (fusion protein) represses the expression of RUNX1 by transcriptional regulation (indirect).
  Evidence (PMID 24449215; Homo sapiens): However, the functional consequence of MLL fusions on RUNX1/CBFβ activity has not been fully understood. In this report, we show that MLL fusion proteins and the N-terminal MLL portion of MLL fusions downregulate RUNX1 and CBFβ protein expression via the MLL CXXC domain and flanking regions.
  Evidence (PMID 24449215; Homo sapiens): However, the functional consequence of MLL fusions on RUNX1/CBFβ activity has not been fully understood. In this report, we show that MLL fusion proteins and the N-terminal MLL portion of MLL fusions downregulate RUNX1 and CBFβ protein expression via the MLL CXXC domain and flanking regions. We found that MLL-BP and the 3 MLL fusion proteins all decreased RUNX1 levels, and MLL-eleven nineteen leukemia (ENL) caused a greater decrease in RUNX1 compared with MLL-AF9 and MLL-AF4 fusion proteins.
27. MLL-AF9 (fusion protein) up-regulates the activity of AEP complex (complex) by binding.
  Evidence (PMID 19956800; Homo sapiens, B-lymphoblast cell line): Although the complex was initially termed ENL associated proteins (EAP), we now propose to redefine EAP as ''elongation assisting proteins'' to better reflect the function of this protein complex. In this report, we present evidence that the most frequently occurring MLL fusion proteins exploit molecular control mechanisms of transcriptional elongation to transform hematopoietic cells. MLL fusions become incorporated into an ''elongation assisting protein'' complex, recruit it to their respective target genes, and enforce ectopic transcription.
28. MLL-AF9 (fusion protein) increases the expression of MECOM by methylation.
  Evidence (PMID 22553314; Mus musculus, leukemia cell): We hypothesize, based on our ChIP data, that MLL-AF9 up-regulates EVI1 transcription via H3K79 methylation, which is known to be a major gene regulatory mechanism used by some MLL-fusion proteins in leukemia.
29. MLL-ENL (fusion protein) increases the expression of HOXA9 by transcriptional regulation (indirect).
  Evidence (PMID 14701735; Homo sapiens): Here we demonstrate that MLL-ENL immortalizes cells mainly through inducing a reversible block on myeloid differentiation that is dependent on upregulation of Hoxa9 and Meis1 and that enforced expression of these two genes is sufficient to substitute for MLL-ENL function.
30. MLL-ENL (fusion protein) represses the expression of RUNX1 by transcriptional regulation (indirect).
  Evidence (PMID 24449215; Homo sapiens): However, the functional consequence of MLL fusions on RUNX1/CBFβ activity has not been fully understood. In this report, we show that MLL fusion proteins and the N-terminal MLL portion of MLL fusions downregulate RUNX1 and CBFβ protein expression via the MLL CXXC domain and flanking regions.
  Evidence (PMID 24449215; Homo sapiens): However, the functional consequence of MLL fusions on RUNX1/CBFβ activity has not been fully understood. In this report, we show that MLL fusion proteins and the N-terminal MLL portion of MLL fusions downregulate RUNX1 and CBFβ protein expression via the MLL CXXC domain and flanking regions. We found that MLL-BP and the 3 MLL fusion proteins all decreased RUNX1 levels, and MLL-eleven nineteen leukemia (ENL) caused a greater decrease in RUNX1 compared with MLL-AF9 and MLL-AF4 fusion proteins.
31. MLL-ENL (fusion protein) represses the expression of Core Binding Factor complex (complex) by transcriptional regulation (indirect).
  Evidence (PMID 24449215; Homo sapiens): However, the functional consequence of MLL fusions on RUNX1/CBFβ activity has not been fully understood. In this report, we show that MLL fusion proteins and the N-terminal MLL portion of MLL fusions downregulate RUNX1 and CBFβ protein expression via the MLL CXXC domain and flanking regions.
32. MLL-ENL (fusion protein) up-regulates the activity of AEP complex (complex) by binding.
  Evidence (PMID 19956800; Homo sapiens, B-lymphoblast cell line): Although the complex was initially termed ENL associated proteins (EAP), we now propose to redefine EAP as ''elongation assisting proteins'' to better reflect the function of this protein complex. In this report, we present evidence that the most frequently occurring MLL fusion proteins exploit molecular control mechanisms of transcriptional elongation to transform hematopoietic cells. MLL fusions become incorporated into an ''elongation assisting protein'' complex, recruit it to their respective target genes, and enforce ectopic transcription.
33. MLL-ENL (fusion protein) increases the expression of MEIS1 by transcriptional regulation (indirect).
  Evidence (PMID 14701735; Homo sapiens): Here we demonstrate that MLL-ENL immortalizes cells mainly through inducing a reversible block on myeloid differentiation that is dependent on upregulation of Hoxa9 and Meis1 and that enforced expression of these two genes is sufficient to substitute for MLL-ENL function.
34. MEIS1 (Homeobox protein Meis1) down-regulates Differentiation (phenotype) (indirect).
  Evidence (PMID 14701735; Homo sapiens, hematopoietic stem cell): Here we demonstrate that MLL-ENL immortalizes cells mainly through inducing a reversible block on myeloid differentiation that is dependent on upregulation of Hoxa9 and Meis1 and that enforced expression of these two genes is sufficient to substitute for MLL-ENL function.
35. MEIS1 up-regulates Proliferation (phenotype) (indirect).
  Evidence (PMID 19109563; Homo sapiens, leukemia cell): These results show that MEIS1 expression is important for MLL-rearranged leukemias and suggest that MEIS1 promotes cell-cycle entry.Flow cytometric analysis of PI-stained nuclei showed that Meis1 knockdown led to a cell-cycle arrest in the G0/G1 phase.
36. MEIS1 down-regulates Apoptosis (phenotype) (indirect).
  Evidence (PMID 19109563; Homo sapiens, leukemia cell): To discern the mechanisms by which Meis1 inhibition leads to reduced cell growth, we performed cell-cycle and apoptosis analyses.Meis1 knockdown also resulted in increased apoptosis, as evidenced by increased uptake of PI and a stain for activated caspases (CaspaTag) by M26-transduced cells compared with control cells. These results indicate that Meis1 is required for proliferation and survival of 4166 leukemia cells.
37. IDH1 (Isocitrate dehydrogenase [NADP] cytoplasmic) up-regulates the quantity of 2-oxoglutarate(2-) (small molecule) by chemical modification.
  Evidence (PMID 26178471; Homo sapiens): Isocitrate dehydrogenases (IDH) convert isocitrate to alpha-ketoglutarate (α-KG)
  Evidence (PMID 29090344; Homo sapiens): Two of the most commonly mutated genes in AML encode for two isoforms of isocitrate dehydrogenase (IDH), IDH1 and IDH2. IDH1 and IDH2 are two isoforms of isocitrate dehydrogenase that perform crucial roles in cellular metabolism. Somatic mutations in either of these two genes impart a neomorphic enzymatic activity upon the encoded enzymes resulting in the ability to convert α-ketoglutarate (αKG) into the oncometabolite R2-hydroxyglutarate (R2-HG), which can competitively inhibit multiple αKG-dependent dioxygenases.
38. MYC (Myc proto-oncogene protein) up-regulates Proliferation (phenotype) (indirect).
  Evidence (PMID 7882978; Mus musculus, lens fiber): These observations indicate that continued late-stage expression of L-myc affected differentiation processes directly, rather than indirectly through deregulated growth control, whereas constitutive c-myc expression inhibited proliferative arrest, but did not appear to disturb differentiation.
  Evidence (PMID 21408055; Homo sapiens, skeletal muscle): We have demonstrated that following muscle damage, phosphorylated STAT3 (p-STAT3) in SCs increases early (within one hour), inducing downstream target genes (i.e. GP130 and SOCS3), which further regulate the increase in STAT3 production and response (as induced via IL-6), leading to increased cMyc expression, which drives cell proliferation
  Evidence (PMID 9552384; Homo sapiens): C-myc has emerged as one of the central regulators of mammalian cell proliferation.
39. MYC represses the expression of CDKN2A by transcriptional regulation.
  Evidence (PMID 12835716; Homo sapiens): C-myc also directly represses transcription of cdk kinase inhibitors including p27kip1, p21cip1, p15ink4b and p16ink4a
  Evidence (PMID 20551174; Homo sapiens, lymphoma cell): In tissue culture, ectopic expression of Myc suppresses the cell cycle arrest that occurs in response to several anti-mitogenic signals such as transforming growth factor β (TGFβ), since Myc represses expression of the cyclin-dependent kinase inhibitors (CKIs) p15ink4b, p21cip1, and p57kip2 via interaction with Miz1
40. MYC increases the expression of BCR-ABL (fusion protein) by transcriptional regulation.
  Evidence (PMID 26179066; Homo sapiens, K-562 cell, LAMA-84 cell): In the present study we demonstrate that MYC and its partner MAX bind to the BCR promoter, leading to up-regulation of BCR and BCR/ABL1 at both transcriptional and protein levels. Here we describe a regulatory pathway modulating BCR and BCR/ABL1 expression, showing that the BCR promoter is under the transcriptional control of the MYC/MAX heterodimer.
41. MYC up-regulates the activity of DNMT3A by binding.
  Evidence (PMID 19786833; Homo sapiens): Based on one of these publications, we here showed that the interaction of Dnmt3a with c-myc promote the specific methylation of CG dinucleotides localized in c-myc boxes of promoter regions of CDKN2a, CCND1 and TIMP2 genes. Acellular experiments corroborated and complemented these results by revealing that the specificity of consensus sequence for DNA methylation of Dnmt3a is increased in presence of c-myc.
42. NPM1 (Nucleophosmin) represses the expression of HOXA9 by transcriptional regulation.
  Evidence (PMID 30205049; Homo sapiens): In AML cells, NPM1 mutations result in abnormal cytoplasmic localization of the mutant protein (NPM1c); however, it is unknown whether NPM1c is required to maintain the leukemic state. Here, we show that loss of NPM1c from the cytoplasm, either through nuclear relocalization or targeted degradation, results in immediate downregulation of homeobox (HOX) genes followed by differentiation.
43. NPM1 up-regulates the activity of CDKN2A by binding.
  Evidence (PMID 16199867; Mus musculus): The Arf-NPM interaction seems to be critical in regulating the stability of both proteins. Arf, in fact, induces polyubiquitination and degradation of NPM and inhibits its effects on ribogenesis (18). NPM, instead, protects Arf from degradation and, surprisingly, antagonizes its ability to inhibit cell division
44. NPM1 up-regulates the quantity of FBXW7 by binding.
  Evidence (PMID 18625840; Mus musculus, MEF cell): We report here that NPM regulates turnover of the c-Myc oncoprotein by acting on the F-box protein Fbw7 , a component of the E3 ligase complex involved in the ubiquitination and proteasome degradation of c-Myc. NPM was required for nucleolar localization and stabili- zation of Fbw7
45. SP1 (Transcription factor Sp1) increases the expression of ID1 by transcriptional regulation (indirect).
  Evidence (PMID 18025157; Homo sapiens): We show that the ID1 and ID2 promoters are activated by PML-RARalpha but, unexpectedly, not by wild-type RARalpha/RXR. Our data support a model in which the PML-RARalpha fusion protein regulates a novel class of target genes by interaction with the Sp1 and NF-Y transcription factors, without directly binding to the DNA, defining a gain-of-function for the oncoprotein.
46. BCL2 (Apoptosis regulator Bcl-2) down-regulates Apoptosis (phenotype) (indirect).
  Evidence (PMID 1286168; Homo sapiens): Bcl-2 functions to inhibit apoptosis in a variety of in vitro and in vivo experiments, suggesting interference with a central mechanism of apoptosis
47. CBL (E3 ubiquitin-protein ligase CBL) down-regulates the activity of KIT by ubiquitination.
  Evidence (PMID 15315962; Homo sapiens): KIT binds to and induces the phosphorylation of Cbl proteins, which in turn act as E3 ligases, mediating the ubiquitination and degradation of KIT and themselves. Tyrosine kinase binding and RING finger domains of Cbl are essential for Cbl-mediated ubiquitination and degradation of KIT.
48. CBL down-regulates the activity of FLT3 by binding.
  Evidence (PMID 19276253; Mus musculus, BA/F3 cell): Functionally, CBL negatively regulated FMS-like tyrosine kinase 3 (FLT3) activity and interacted with human FLT3 via the autophosphorylation sites Y589 and Y599 and colocalized in vivo.
49. CBL destabilizes JAK2 by ubiquitination at Lys970 (GMEYLGTkRYIHRDL).
  Evidence (PMID 28676638; Homo sapiens): K63 linked poly-ubiquitination on K970 of JAK2 kinase domain is promoted by Cbl.
50. GATA2 (Endothelial transcription factor GATA-2) down-regulates the activity of SPI1 by binding.
  Evidence (PMID 10411939; Homo sapiens, K-562 cell): Here we demonstrate that a region of the PU.1 Ets domain (the winged helix–turn–helix wing) interacts with the conserved carboxyl-terminal zinc finger of GATA-1 and GATA-2 and that GATA proteins inhibit PU.1 transactivation of critical myeloid target genes.
51. GATA2 increases the expression of SPI1 by transcriptional regulation (indirect).
  Evidence (PMID 24583263; Mus musculus): We also identify Spi1 as a common downstream target gene of Etv2 and Gata2. We provide evidence that Etv2 and Gata2 bind to the Spi1 promoter in vitro and in vivo. Etv2 and Gata2 synergistically transactivate Spi1 gene expression.
52. GATA2 increases the expression of GATA2 by transcriptional regulation (indirect).
  Evidence (PMID 27545880; Homo sapiens): GATA-2 phosphorylation facilitates GATA-2 chromatin occupancy at GATA-2 target genes. GATA-2 stimulates GATA2 transcription through positive autoregulation
53. ID1 (DNA-binding protein inhibitor ID-1) up-regulates AKT (protein family) by binding.
  Evidence (PMID 26084673; Homo sapiens, Kasumi-1 cell): We have determined that Id1 physically interacts with AKT1, through its C-terminal region, and promotes AKT1 phosphorylation;
54. STAT5A (Signal transducer and activator of transcription 5A) up-regulates Proliferation (phenotype) (indirect).
  Evidence (PMID 20535135; Homo sapiens, mast cell): Specifically, SCF-induced activation of JAK2 in human mast cells has been shown to activate STAT5 and STAT6. STAT5 contributes to mast cell homeostasis, by mediating proliferation, survival, and mediator release.
  Evidence (PMID 15353555; Homo sapiens, culture condition:CD34+ cell): Here we report that a persistent activation of STAT5A in human CD34+ cells results in enhanced self-renewal. STAT5A drives the expression of a number of proto-oncogenes and cytokines in human CD34+ cells, as well as a number of erythroid-specific genes, favoring erythroid over myeloid differentiation and providing a long-term proliferative advantage for erythroid progenitors.
  Evidence (PMID 10072077; Homo sapiens): Here, we demonstrate that, while lymphoid development is normal, Stat5a/b mutant peripheral T cells are profoundly deficient in proliferation and fail to undergo cell cycle progression or to express genes controlling cell cycle progression
55. STAT5A down-regulates Apoptosis (phenotype) (indirect).
  Evidence (PMID 14530308; Homo sapiens, lymphoid cell): Specific inhibition of Stat5a/b promotes apoptosis of IL-2-responsive primary and tumor-derived lymphoid cells
56. STAT5A up-regulates the quantity of DNMT3A by transcriptional regulation.
  Evidence (PMID 26059451; Homo sapiens): … these data suggest that STAT5A positively regulates levels of DNMT3A, resulting in inactivation of tumor suppressor genes by epigenetic mechanisms in AML cells
57. STAT5A increases the expression of PIM (protein family) by transcriptional regulation.
  Evidence (PMID 15498859; Homo sapiens): Pim-1 is know to be up regulated by signal transducer and activator of transcription 5 (stat5)
  Evidence (PMID 29507660; Homo sapiens, MV4-11 cell): FLT3-ITD is the most frequent tyrosine kinase mutation in acute myeloid leukemia (AML) associated with poor prognosis. We previously reported that activation of STAT5 confers resistance to PI3K/Akt inhibitors on the FLT3-ITD-positive AML cell line MV4-11 and 32D cells driven by FLT3-ITD (32D/ITD) but not by FLT3 mutated in the tyrosine kinase domain (32D/TKD). Here, we report the involvement of Pim kinases expressed through STAT5 activation in acquisition of this resistance.
58. IDH2 (Isocitrate dehydrogenase [NADP], mitochondrial) up-regulates the quantity of 2-oxoglutarate(2-) (small molecule) by chemical modification.
  Evidence (PMID 26178471; Homo sapiens): Isocitrate dehydrogenases (IDH) convert isocitrate to alpha-ketoglutarate (α-KG)
  Evidence (PMID 29090344; Homo sapiens): Two of the most commonly mutated genes in AML encode for two isoforms of isocitrate dehydrogenase (IDH), IDH1 and IDH2. IDH1 and IDH2 are two isoforms of isocitrate dehydrogenase that perform crucial roles in cellular metabolism. Somatic mutations in either of these two genes impart a neomorphic enzymatic activity upon the encoded enzymes resulting in the ability to convert α-ketoglutarate (αKG) into the oncometabolite R2-hydroxyglutarate (R2-HG), which can competitively inhibit multiple αKG-dependent dioxygenases.
59. GRB2 (Growth factor receptor-bound protein 2) down-regulates KIT (indirect).
  Evidence (PMID 17904548; Homo sapiens, leukemia cell): Grb2 mediates c-kit degradation through recruitment of cbl to c-kit, leading to ubiquitination of c-kit followed by internalization and degradation
60. GRB2 up-regulates CBL by relocalization.
  Evidence (PMID 11823423; Homo sapiens; GRB2 is an adapter protein that provides a critical link between cell surface growth factor receptors and the Ras signaling pathway.): The underlying mechanism seems to involve recruitment of a grb2 c-cbl complex to grb2-specific docking sites of egfr, and concurrent acceleration of receptor ubiquitylation and desensitization.
61. GRB2 up-regulates the activity of SOS1 by relocalization.
  Evidence (PMID 10570290; Homo sapiens, U-937 cell; GRB2 associated guanine nucleotide exchange factor Sos activates Ras through the exchange of GDP for GTP): Grb2 binds and activates sos, which then activates ras, and this activates p110 independently of p85.
  Evidence (PMID 8479541; Homo sapiens; GRB2 associated guanine nucleotide exchange factor Sos activates Ras through the exchange of GDP for GTP): Furthermore, our results indicate that the interaction domains of sos1 and grb2 have evolved so as to bind ligands not with maximal strength but with specificities and affinities that maintain cooperativity. Grb2 binds and activates sos, which then activates ras, and this activates p110 independently of p85.
  Evidence (PMID 23452850; Mus musculus, embryonic cell line; GRB2 associated guanine nucleotide exchange factor Sos activates Ras through the exchange of GDP for GTP): Interaction domains of sos1/grb2 are finely tuned for cooperative control of embryonic stem cell fate.
62. MDM2 (E3 ubiquitin-protein ligase Mdm2) destabilizes TP53 by ubiquitination.
  Evidence (PMID 10935507; Homo sapiens): Many posttranslational modifications of p53, such as phosphorylation, dephosphorylation, acetylation and ribosylation, have been shown to occur following cellular stress. Some of these modifications may activate the p53 protein, interfere with MDM2 binding and/or dictate cellular localization of p53.
  Evidence (PMID 22337874; Homo sapiens): The E3 ubiquitin ligase, MDM2, uses a dual-site mechanism to ubiquitinate and degrade the tumor suppressor protein p53, involving interactions with the N-terminal hydrophobic pocket and the acidic domain of MDM2.
  Evidence (PMID 23150757; Homo sapiens): Dual Roles of MDM2 in the Regulation of p53: Ubiquitination Dependent and Ubiquitination Independent Mechanisms of MDM2 Repression of p53 Activity
63. MECOM (Histone-lysine N-methyltransferase MECOM) down-regulates the activity of RUNX1 by binding.
  Evidence (PMID 17575132; Mus musculus): The results that we present here support this model and show that EVI1 interacts with and inhibits RUNX1. As for GATA1, EVI1 seems to repress RUNX1 function by interacting specifically with its DNA-binding domain Runt, leading to destabilization and dissolution of the DNA-RUNX1 complex.
64. MECOM increases the expression of GATA2 by transcriptional regulation.
  Evidence (PMID 15889140; Homo sapiens, HEL cell): Evi1 directly binds to the promoter region of GATA-2 and thus enhances the GATA-2 transcription.
65. MECOM up-regulates the activity of DNMT3A by binding.
  Evidence (PMID 21695170): The oncoprotein EVI1 and the DNA methyltransferase Dnmt3 co-operate in binding and de novo methylation of target DNA Here we show that EVI1 physically interacts with DNA methyltransferases 3a and 3b (Dnmt3a/b), which are the only de novo DNA methyltransferases identified to date in mouse and man, and that it forms an enzymatically active protein complex that induces de novo DNA methylation in vitro.
66. PTPN11 (Tyrosine-protein phosphatase non-receptor type 11) stabilizes JAK2 by dephosphorylation at Tyr1007 (VLPQDKEyYKVKEPG).
  Evidence (PMID 14522994; Homo sapiens): We report that SHP-2 dephosphorylates tyrosine (Tyr-1007) of Jak2 kinase, a critical recruitment site for the ubiquitin ligase-associated inhibitory protein suppressor of cytokine signaling-1 (SOCS-1), thereby contributing to Jak2 stability. Inactivation of SHP-2 function by blocking receptor/SHP-2 association or by using a catalytically inactive mutant of SHP-2 led to a marked increase in Jak2 ubiquitination/degradation, Jak2 phosphorylation on Tyr-1007, and Jak2/SOCS-1 association
67. PTPN11 up-regulates the activity of JAK2 by dephosphorylation at Tyr570 (VRREVGDyGQLHETE).
  Evidence (PMID 30108215; Homo sapiens): Consistently, JAK2/STAT3 signaling was enhanced by overexpression of SHP2 with decreased levels of pJAK2 and increased levels of pJAK2 and pSTAT3 , while it was found suppressed by overexpression of SHP2 (Fig. 6b). We demonstrate that SHP2 can dephosphorylate JAK2 at Y570 to promote TGFβ-dependent activation of JAK2 and its downstream mediator STAT3 (Supplementary Fig. 4a).
68. PTPN11 up-regulates the activity of GRB2 by dephosphorylation at Tyr209 (TGMFPRNyVTPVNRN).
  Evidence (PMID 23420874; Homo sapiens): Using an in vitro experiment in which purified full-length wild-type Shp2 (WT Shp2) was incubated with phosphorylated C-SH3 domain of Grb2 we demonstrated that Shp2 can dephosphorylate Grb2 on residue Y209 (XREF_FIG).
69. PTPN11 up-regulates the activity of ERK1/2 (protein family) (indirect).
  Evidence (PMID 11085989; Homo sapiens): We show here that leptin can activate ERK signaling in thehypothalamus and that this stimulation is likely to occur viatwo pathways, both involving SHP-2.We have shown above that SHP-2 is a positive mediator of ERK activation by ObRb and that this requires both the phosphatase activity and tyrosine phosphorylation of SHP-2. Furthermore,Tyr-985 is required for maximal ERK phosphorylation.
70. PTPN11 up-regulates the activity of GRB2 by binding.
  Evidence (PMID 11085989; Homo sapiens): SHP-2 is thus a positive regulator of ERK by leptin receptors, and both the adaptor function and the phosphatase activity of SHP-2 are critical for this regulation. Based on these data, we conclude that tyrosinephosphorylation of SHP-2 is a mediator of ERK activation viaTyr-985. This is likely to occur via Grb-2 binding to SHP-2 atthe C terminus followed by activation of the Ras-Raf pathwayas suggested for other signaling systems (55, 56) and morerecently for the leptin receptor (33).
71. PTPN11 up-regulates the activity of KRAS by dephosphorylation at Tyr32 (QNHFVDEyDPTIEDS).
  Evidence (PMID 26617336; Homo sapiens, HEK-293 cell): Here we identify SHP2 as the ubiquitously expressed tyrosine phosphatase that preferentially binds to and dephosphorylates Ras to increase its association with Raf and activate downstream proliferative Ras/ERK/MAPK signalling.
72. TET2 (Methylcytosine dioxygenase TET2) down-regulates Proliferation (phenotype) (indirect).
  Evidence (PMID 25601757; Homo sapiens, HL-60 cell): Cell proliferation was stimulated by the knockdown of either TET2 or WT1 gene in KG-1 cells, but not additively by the co-depletion of both genes. Collectively, these results suggest that TET2 and WT1 function in the same pathway to inhibit leukemia cell proliferation and colony formation.
73. TET2 up-regulates the activity of WT1 by binding.
  Evidence (PMID 25601757; Homo sapiens, KG-1 cell, HL-60 cell): In this study, we demonstrate that WT1 binds directly to TET2 and recruits TET2 to specific genomic sites to regulate the expression of WT1 target genes.
74. AEP complex (complex: AFF1, MLLT1, AFF4, P-TEFb) increases the expression of HOXA9 (indirect).
  Evidence (PMID 20854876; Homo sapiens): Inhibition of EAP components pTEFb and Dot1l show that both contribute significantly to activation of Hoxa9 and Meis1 expression. EAP is dynamically associated with the Hoxa9 and Meis1 loci in hematopoietic cells and rapidly dissociates during induction of differentiation. In the presence of MLL fusion proteins, its dissociation is prevented.
75. AEP complex (complex) increases the expression of MEIS1 (indirect).
  Evidence (PMID 20854876; Homo sapiens): Inhibition of EAP components pTEFb and Dot1l show that both contribute significantly to activation of Hoxa9 and Meis1 expression. EAP is dynamically associated with the Hoxa9 and Meis1 loci in hematopoietic cells and rapidly dissociates during induction of differentiation. In the presence of MLL fusion proteins, its dissociation is prevented.
76. IKK-complex (complex: IKBKB, CHUK, IKBKG) up-regulates NfKb-p65/p50 (complex) by phosphorylation.
  Evidence (PMID 15489227; Homo sapiens): Chromatographic fractionation of cell extracts allowed the identification of two distinct enzymatic activities phosphorylating ser-536. Peak 1 represents an unknown kinase, whereas peak 2 contained ikkalpha, ikkbeta, ikkepsilon, and tbk1. collectively, our results provide evidence for at least five kinases that converge on ser-536 of p65 and a novel function for this phosphorylation site in the recruitment of components of the basal transcriptional machinery to the interleukin-8 promoter.
  Evidence (PMID 19609947; Homo sapiens, HEK-293 cell): Our data suggest that the stimulation of nfkb by akt is dependent on the phosphorylation of p65 at s534, mediated by ikk (ikb kinase) alfa and beta.
77. IKK-complex (complex) down-regulates IKK-complex (complex) by phosphorylation.
  Evidence (PMID 10195894; Homo sapiens): Once activated, ikkbeta autophosphorylated at a carboxyl-terminal serine cluster. Such phosphorylation decreased ikk activity and may prevent prolonged activation of the inflammatory response
78. PML-RARalpha (fusion protein) down-regulates Differentiation (phenotype) (indirect).
  Evidence (PMID 20966922; Homo sapiens): APL cells closely resemble normal promyelocytes, a specific stage of the granulocytic differentiation pathway, suggesting that PML–RARα blocks the normal myeloid differentiation programme.
  Evidence (PMID 8394219; Homo sapiens, U-937 cell): We expressed the PML-RARa protein in U937 myeloid precursor cells and showed that they lost the capacity to differentiate under the action of different stimuli (vitamin Ds and transforming growth factor pl), acquired enhanced sensitivity to retinoic acid, and exhibited a higher growth rate consequent to diminished apoptotic cell death.
79. PML-RARalpha (fusion protein) represses the expression of CEBPA by transcriptional regulation (indirect).
  Evidence (PMID 19797526; Homo sapiens): We therefore conclude that PML-RARα–mediated repression of C/EBPα is driven through a DNA methylation pathway. In accordance with this finding, a recent study in human APL samples described increased C/EBPα promoter methylation, consistent with the ability of PML-RARα to recruit corepressor complexes. Moreover, the PML-RARα effect on C/EBPα repression does not seem to be mediated via direct binding.
80. PML-RARalpha (fusion protein) up-regulates Proliferation (phenotype) (indirect).
  Evidence (PMID 8394219; Homo sapiens, U-937 cell): We expressed the PML-RARa protein in U937 myeloid precursor cells and showed that they lost the capacity to differentiate under the action of different stimuli (vitamin Ds and transforming growth factor pl), acquired enhanced sensitivity to retinoic acid, and exhibited a higher growth rate consequent to diminished apoptotic cell death.
81. PML-RARalpha (fusion protein) up-regulates the activity of SP1 by binding.
  Evidence (PMID 18025157; Homo sapiens, U-937 cell): We show that the ID1 and ID2 promoters are activated by PML-RARalpha but, unexpectedly, not by wild-type RARalpha/RXR. Our data support a model in which the PML-RARalpha fusion protein regulates a novel class of target genes by interaction with the Sp1 and NF-Y transcription factors, without directly binding to the DNA, defining a gain-of-function for the oncoprotein.
  Evidence (PMID 18025157; in vitro): We show that PML-RARα physically interacts with Sp1 in the absence of DNA. In this report, we show that PML-RARα interacts with Sp1 and may interfere with the expression of genes that are not normally regulated by retinoic acid receptors.

Genes: AFF1, AFF4, AKT1, AKT2, AKT3, ASXL1, BCL2, BRAF, CBFB, CBL, CCNA1, CCNT1, CDK9, CDKN2A, CEBPA, CHUK, DNMT3A, FBXW7, FLT3, FLT3LG, GATA2, GRB2, HOXA9, ID1, IDH1, IDH2, IKBKB, IKBKG, JAK2, KIT, KITLG, KMT2A, KRAS, MAP2K1, MAP2K2, MAPK1, MAPK3, MDM2, MECOM, MEIS1, MEN1, MLLT1, MYC, NFKB1, NPM1, PDPK1, PIK3CA, PIM1, PIM2, PIM3, PTPN11, PTPRC, RELA, RUNX1, RXRA, SOS1, SP1, SPI1, STAT5A, TET2, TP53, WT1